Type: synthetic organic

Targets:
1. Angiotensin-converting enzyme [ACE] (inhibitor, inhibition; pKi 8.0; human; PMID 16789888)
2. Neutral endopeptidase [MME] (inhibitor, inhibition; pKi 8.3; human; PMID 16789889)

Ligand: fasidotrilat